Category: Pulmonary alveolar type II cells
Organism: Homo sapiens
Source: PanglaoDB, cell type

Members (45):
ABCA3, ABCD3, ADGRF5, AGER, CD36, CEBPA, CLDN18, CRLF1, CTNND1, CXCL2, CXCR2, DDX3Y, EGFL6, ETV5, GRK2, IL1B, INMT, IRX1, LAMP3, LPCAT1, LRG1, MUC1, NAPSA, NKX2-1, NRN1, O55186, P08074, P17897, PGC, PIGR, PPBP, PPP1R14C, Q9WU67, Q9WVL7, RUNX3, S100G, SCD, SDC1, SFTA2, SFTPA1, SFTPB, SFTPC, SFTPD, SLC34A2, SOAT1